Cofactor and Prosthetic Group Biosynthesis in Escherichia coli 'BL21-Gold(DE3)pLysS AG' (part 2 of 2)
Subsystem of iECBD_1354, a genome-scale metabolic model of Escherichia coli 'BL21-Gold(DE3)pLysS AG'. It holds 226 reactions and 178 genes.

112. 2-succinyl-6-hydroxy-2,4-cyclohexadiene 1-carboxylate synthase, EC 4.2.99.20
   2-succinyl-5-enolpyruvyl-6-hydroxy-3-cyclohexene-1-carboxylate => 2-Succinyl-6-hydroxy-2,4-cyclohexadiene-1-carboxylate + Pyruvate  (cytosol)
   Genes: ECBD_1395
   Rhea 25598, 25600; KEGG R08166; MetaNetX MNXR111742

113. O-succinylbenzoate-CoA synthase, EC 4.2.1.113
   2-Succinyl-6-hydroxy-2,4-cyclohexadiene-1-carboxylate => H2O + O-Succinylbenzoate  (cytosol)
   Genes: ECBD_1397
   Rhea 10196, 10199; KEGG R04031; MetaNetX MNXR108605

114. O-succinylbenzoate-CoA ligase, EC 6.2.1.26
   ATP + Coenzyme A + O-Succinylbenzoate => AMP + Diphosphate + O-Succinylbenzoyl-CoA  (cytosol)
   Genes: ECBD_1398
   Rhea 17012, 17011; KEGG R04030; MetaNetX MNXR104612

115. 1,4-dihydroxy-2-napthoyl-CoA synthase
   H+ + O-Succinylbenzoyl-CoA => 1,4-dihydroxy-2-napthoyl-CoA + H2O  (cytosol)
   Genes: ECBD_1396
   MetaNetX MNXR97412

116. 1,4-dihydroxy-2-napthoyl-CoA thioesterase
   1,4-dihydroxy-2-napthoyl-CoA + H2O => Coenzyme A + 1,4-Dihydroxy-2-naphthoate + H+  (cytosol)
   Genes: ECBD_2924
   MetaNetX MNXR97413

117. Naphthoate synthase, EC 4.1.3.36
   O-Succinylbenzoyl-CoA => Coenzyme A + 1,4-Dihydroxy-2-naphthoate  (cytosol)
   Genes: ECBD_1396
   Rhea 15526, 15528; KEGG R04150; MetaNetX MNXR102012

118. 4-Hydroxy-L-threonine synthase, EC 4.2.3.1
   H2O + O-Phospho-4-hydroxy-L-threonine => 4-Hydroxy-L-threonine + Phosphate  (cytosol)
   Genes: ECBD_3614
   Rhea 30659, 30662; KEGG R05086; MetaNetX MNXR95024

119. 4-Hydroxy-L-threonine kinase, EC 2.7.1
   4-Hydroxy-L-threonine + ATP => ADP + H+ + O-Phospho-4-hydroxy-L-threonine  (cytosol)
   Genes: ECBD_3615
   Rhea 28788, 28790; MetaNetX MNXR95023

120. Acyl-carrier protein synthase, EC 2.7.8.7
   Apoprotein + Coenzyme A => Acyl carrier protein + H+ + Adenosine 3',5'-bisphosphate  (cytosol)
   Genes: ECBD_0266 or ECBD_1118
   MetaNetX MNXR95403

121. 4-amino-2-methyl-5-phosphomethylpyrimidine synthetase
   5-amino-1-(5-phospho-D-ribosyl)imidazole + H2O + Nicotinamide adenine dinucleotide => 4-Amino-2-methyl-5-phosphomethylpyrimidine + 2 Formate + 3 H+ + Nicotinamide adenine dinucleotide - reduced  (cytosol)
   Genes: ECBD_4038
   MetaNetX MNXR142626

122. Phosphomethylpyrimidine kinase, EC 2.7.4.7
   4-Amino-2-methyl-5-phosphomethylpyrimidine + ATP => 2-Methyl-4-amino-5-hydroxymethylpyrimidine diphosphate + ADP  (cytosol)
   Genes: ECBD_1554
   MetaNetX MNXR143305

123. 2-Methyl-4-amino-5-hydroxymethylpyrimidine diphosphatase
   2-Methyl-4-amino-5-hydroxymethylpyrimidine diphosphate + H2O => 4-Amino-2-methyl-5-phosphomethylpyrimidine + H+ + Phosphate  (cytosol)
   Genes: ECBD_3209 or ECBD_2465
   MetaNetX MNXR142616

124. L-aspartate oxidase
   L-Aspartate + Ubiquinone-8 => H+ + Iminoaspartate + Ubiquinol-8  (cytosol)
   Genes: ECBD_1106
   Rhea 28685, 28686; MetaNetX MNXR96091

125. Quinolinate synthase, EC 2.5.1.72
   Dihydroxyacetone phosphate + Iminoaspartate => 2 H2O + Phosphate + Quinolinate  (cytosol)
   Genes: ECBD_2917
   Rhea 25889, 25891; KEGG R04292; MetaNetX MNXR103400

126. Nicotinate-nucleotide diphosphorylase (carboxylating), EC 2.4.2.19
   2 H+ + 5-Phospho-alpha-D-ribose 1-diphosphate + Quinolinate => CO2 + Nicotinate D-ribonucleotide + Diphosphate  (cytosol)
   Genes: ECBD_3510
   Rhea 12735, 12733; KEGG R03348; MetaNetX MNXR101980

127. Nicotinate-nucleotide dimethylbenzimidazole phosphoribosyltransferase, EC 2.4.2.21
   5,6-Dimethylbenzimidazole + Nicotinate D-ribonucleotide => N1-(5-Phospho-alpha-D-ribosyl)-5,6-dimethylbenzimidazole + H+ + Nicotinate  (cytosol)
   Genes: ECBD_1658
   Rhea 11196, 11197; KEGG R04148; MetaNetX MNXR101979

128. Alpha-ribazole 5-phosphate phosphatase, EC 3.1.3.73
   N1-(5-Phospho-alpha-D-ribosyl)-5,6-dimethylbenzimidazole + H2O => Phosphate + N1-(alpha-D-ribosyl)-5,6-dimethylbenzimidazole  (cytosol)
   Genes: ECBD_3013
   Rhea 24457, 24456; KEGG R04594; MetaNetX MNXR104116

129. Adenosylcobalamin 5'-phosphate synthase, EC 2.7.8.26
   Adenosine-GDP-cobinamide + N1-(alpha-D-ribosyl)-5,6-dimethylbenzimidazole => Adenosylcobalamin + GMP + H+  (cytosol)
   Genes: ECBD_1657
   KEGG R05223; MetaNetX MNXR95469

130. Cob(I)alamin adenosyltransferase, EC 2.5.1.17
   ATP + Cob(I)alamin + H+ <=> Adenosylcobalamin + Inorganic triphosphate  (cytosol)
   Genes: ECBD_2352
   KEGG R01492; MetaNetX MNXR96476

131. Cobinamide adenyltransferase, EC 2.5.1.17
   ATP + Cobinamide + H+ <=> Adenosyl cobinamide + Inorganic triphosphate  (cytosol)
   Genes: ECBD_2352
   MetaNetX MNXR96465

132. Adenosyl cobinamide kinase, EC 2.7.1.156
   Adenosyl cobinamide + ATP => Adenosyl cobinamide phosphate + ADP + H+  (cytosol)
   Genes: ECBD_1656
   KEGG R05221; MetaNetX MNXR95465

133. Adenosyl cobinamide phosphate guanyltransferase, EC 2.7.7.62
   Adenosyl cobinamide phosphate + GTP + H+ => Adenosine-GDP-cobinamide + Diphosphate  (cytosol)
   Genes: ECBD_1656
   Rhea 22712, 22715; KEGG R05222; MetaNetX MNXR95216

134. Adenosylcobalamin phosphate synthase
   N1-(5-Phospho-alpha-D-ribosyl)-5,6-dimethylbenzimidazole + Adenosine-GDP-cobinamide => Adenosylcobalamin-phosphate + GMP + H+  (cytosol)
   Genes: ECBD_1657
   MetaNetX MNXR95468

135. Adenosylcobalamin phosphate phosphatase
   Adenosylcobalamin-phosphate [cytosol] + H2O [periplasm] => Adenosylcobalamin [cytosol] + Phosphate [periplasm]
   Genes: ECBD_3013
   MetaNetX MNXR95467

136. Nicotinic acid mononucleotide pyrophosphorylase, EC 6.3.4.21
   ATP + H2O + Nicotinate + 5-Phospho-alpha-D-ribose 1-diphosphate => ADP + Nicotinate D-ribonucleotide + Phosphate + Diphosphate  (cytosol)
   Genes: ECBD_2664
   Rhea 36164, 36163; KEGG R01724; MetaNetX MNXR101909

137. L-aspartate oxidase
   L-Aspartate + Menaquinone 8 => H+ + Iminoaspartate + Menaquinol 8  (cytosol)
   Genes: ECBD_1106
   Rhea 29192, 29193; MetaNetX MNXR96092

138. L-aspartate oxidase, EC 1.5.99
   L-Aspartate + Fumarate => H+ + Iminoaspartate + Succinate  (cytosol)
   Genes: ECBD_1106
   Rhea 30043, 30045; MetaNetX MNXR96093

139. L-aspartate oxidase, EC 1.4.3.16
   L-Aspartate + O2 => Hydrogen peroxide + H+ + Iminoaspartate  (cytosol)
   Genes: ECBD_1106
   Rhea 25879, 25878; KEGG R00481; MetaNetX MNXR96094

140. Aspartate 1-decarboxylase, EC 4.1.1.15, 4.1.1.11
   L-Aspartate + H+ => Beta-Alanine + CO2  (cytosol)
   Genes: ECBD_3488
   Rhea 19500, 19499; KEGG R00489; MetaNetX MNXR96077

141. Pantothenate synthase, EC 6.3.2.1
   Beta-Alanine + ATP + (R)-Pantoate => AMP + H+ + (R)-Pantothenate + Diphosphate  (cytosol)
   Genes: ECBD_3486
   Rhea 10914, 10913; KEGG R02473; MetaNetX MNXR102345

142. Pantothenate kinase, EC 2.7.1.33
   ATP + (R)-Pantothenate => D-4'-Phosphopantothenate + ADP + H+  (cytosol)
   Genes: ECBD_4054
   Rhea 16376, 16375; KEGG R03018; MetaNetX MNXR103050

143. Phosphopantothenate-cysteine ligase, EC 6.3.2.5
   D-4'-Phosphopantothenate + CTP + L-Cysteine => N-((R)-4-Phosphopantothenoyl)-L-cysteine + CMP + H+ + Diphosphate  (cytosol)
   Genes: ECBD_0087
   Rhea 19399, 19400; KEGG R04231; MetaNetX MNXR103119

144. Phosphopantothenoylcysteine decarboxylase, EC 4.1.1.36
   N-((R)-4-Phosphopantothenoyl)-L-cysteine + H+ => CO2 + Pantetheine 4'-phosphate  (cytosol)
   Genes: ECBD_0087
   Rhea 16793, 16796; KEGG R03269; MetaNetX MNXR103098

145. Pantetheine-phosphate adenylyltransferase, EC 2.7.7.3
   ATP + H+ + Pantetheine 4'-phosphate => Dephospho-CoA + Diphosphate  (cytosol)
   Genes: ECBD_0092
   Rhea 19803, 19802; KEGG R03035; MetaNetX MNXR95892

146. Dephospho-CoA kinase, EC 2.7.1.24
   ATP + Dephospho-CoA => ADP + Coenzyme A + H+  (cytosol)
   Genes: ECBD_3515
   Rhea 18248, 18245; KEGG R00130; MetaNetX MNXR97762

147. Triphosphoribosyl-dephospho-CoA synthase, EC 2.4.2.52
   ATP + Dephospho-CoA => 2'-(5''-triphosphoribosyl)-3'-dephospho-CoA + Adenine  (cytosol)
   Genes: ECBD_3039
   Rhea 15119, 15117; KEGG R09675; MetaNetX MNXR104920

148. Chorismate pyruvate lyase, EC 4.1.3.40
   Chorismate => 4-Hydroxybenzoate + Pyruvate  (cytosol)
   Genes: ECBD_3994
   Rhea 16508, 16505; KEGG R01302; MetaNetX MNXR96711

149. Cyclic pyranopterin monophosphate synthase, EC 4.1.99.18
   GTP + H2O => Cyclic pyranopterin monophosphate + Diphosphate  (cytosol)
   Genes: ECBD_2842 and ECBD_2840
   MetaNetX MNXR142714

150. 3,4-Dihydroxy-2-butanone-4-phosphate synthase, EC 4.1.99.12
   D-Ribulose 5-phosphate => 3,4-dihydroxy-2-butanone 4-phosphate + Formate + H+  (cytosol)
   Genes: ECBD_0698
   KEGG R07281; MetaNetX MNXR97178

151. Riboflavin synthase, EC 2.5.1.9, 2.5.1.78
   4-(1-D-Ribitylamino)-5-aminouracil + 3,4-dihydroxy-2-butanone 4-phosphate => 6,7-Dimethyl-8-(1-D-ribityl)lumazine + 2 H2O + Phosphate  (cytosol)
   Genes: ECBD_1981
   KEGG R04457; MetaNetX MNXR97501

152. Riboflavin synthase, EC 2.5.1.9
   2 6,7-Dimethyl-8-(1-D-ribityl)lumazine => 4-(1-D-Ribitylamino)-5-aminouracil + Riboflavin  (cytosol)
   Genes: ECBD_3246
   Rhea 20773, 20774; KEGG R00066; MetaNetX MNXR103430

153. Flavin reductase, EC 1.5.1.41, 1.5.1.30
   H+ + Nicotinamide adenine dinucleotide phosphate - reduced + Riboflavin => Nicotinamide adenine dinucleotide phosphate + Reduced riboflavin  (cytosol)
   Genes: ECBD_4181 or (ECBD_0966 and ECBD_0965)
   Rhea 19378, 19379; KEGG R05707; MetaNetX MNXR99601

154. Flavin reductase (NAD), EC 1.5.1.41, 1.5.1.36
   H+ + Nicotinamide adenine dinucleotide - reduced + Riboflavin => Nicotinamide adenine dinucleotide + Reduced riboflavin  (cytosol)
   Genes: ECBD_4181
   Rhea 31458, 31457; KEGG R09750; MetaNetX MNXR99602

155. Riboflavin kinase, EC 2.7.1.26
   ATP + Riboflavin => ADP + FMN + H+  (cytosol)
   Genes: ECBD_3591
   Rhea 14360, 14359; KEGG R00549; MetaNetX MNXR103429

156. FMN adenylyltransferase, EC 2.7.7.2
   ATP + FMN + H+ => Flavin adenine dinucleotide oxidized + Diphosphate  (cytosol)
   Genes: ECBD_3591
   Rhea 17239, 17240; KEGG R00161; MetaNetX MNXR95501

157. FMN reductase, EC 1.5.1.41, 1.5.1.42, 1.5.1.36, 1.5.1.39, 1.5.1.-
   FMN + H+ + Nicotinamide adenine dinucleotide - reduced => Reduced FMN + Nicotinamide adenine dinucleotide  (cytosol)
   Genes: ECBD_2658 or ECBD_4181
   Rhea 21620, 21622; KEGG R05705; MetaNetX MNXR99607

158. FMN reductase, EC 1.5.1.38, 1.5.1.39, 1.5.1.-
   FMN + H+ + Nicotinamide adenine dinucleotide phosphate - reduced => Reduced FMN + Nicotinamide adenine dinucleotide phosphate  (cytosol)
   Genes: ECBD_4181 or ECBD_2658 or (ECBD_0966 and ECBD_0965)
   Rhea 21625, 50759; KEGG R05706; MetaNetX MNXR99597

159. 2,3-dihydroxybenzoylserine hydrolase
   2,3-dihydroxybenzoylserine + H2O => 2,3-Dihydroxybenzoate + L-Serine  (cytosol)
   MetaNetX MNXR97370

160. 2,3-dihydro-2,3-dihydroxybenzoate dehydrogenase, EC 1.3.1.28
   2,3-Dihydro-2,3-dihydroxybenzoate + Nicotinamide adenine dinucleotide <=> 2,3-Dihydroxybenzoate + H+ + Nicotinamide adenine dinucleotide - reduced  (cytosol)
   Genes: ECBD_3058
   Rhea 23826, 23827; KEGG R01505; MetaNetX MNXR97368

161. 2,3-dihydroxybenzoate adenylate synthase, EC 2.7.7.58
   2,3-Dihydroxybenzoate + ATP + H+ => (2,3-Dihydroxybenzoyl)adenylate + Diphosphate  (cytosol)
   Genes: ECBD_3060
   Rhea 20231, 20229; KEGG R01504; MetaNetX MNXR97369

162. Enterochelin synthase
   3 (2,3-Dihydroxybenzoyl)adenylate + 3 L-seryl-AMP => 6 AMP + Enterochelin + 9 H+  (cytosol)
   Genes: ECBD_3073
   Rhea 28566, 28569; MetaNetX MNXR97933

163. (L-seryl)adenylate synthase
   ATP + H+ + L-Serine <=> Diphosphate + L-seryl-AMP  (cytosol)
   Genes: ECBD_3069
   Rhea 28571, 28573; MetaNetX MNXR104332

164. FAD reductase, EC 1.5.1.37, 1.5.1.36, 1.5.1.45
   Flavin adenine dinucleotide oxidized + H+ + Nicotinamide adenine dinucleotide - reduced => Flavin adenine dinucleotide reduced + Nicotinamide adenine dinucleotide  (cytosol)
   Genes: ECBD_4181
   Rhea 30150, 30149; KEGG R09748; MetaNetX MNXR99215

165. FAD reductase, EC 1.5.1.45, 1.5.1.30
   Flavin adenine dinucleotide oxidized + H+ + Nicotinamide adenine dinucleotide phosphate - reduced => Flavin adenine dinucleotide reduced + Nicotinamide adenine dinucleotide phosphate  (cytosol)
   Genes: ECBD_0966 and ECBD_0965
   Rhea 30154, 30151; KEGG R09520; MetaNetX MNXR99216

166. GDP diphosphokinase, EC 2.7.6.5
   ATP + GDP => AMP + H+ + Guanosine 3',5'-bis(diphosphate)  (cytosol)
   Genes: ECBD_0945 or ECBD_0075
   Rhea 28098, 28101; MetaNetX MNXR100088

167. Guanosine-3',5'-bis(diphosphate) 3'-diphosphatase, EC 3.1.7.2
   H2O + Guanosine 3',5'-bis(diphosphate) => GDP + Diphosphate  (cytosol)
   Genes: ECBD_0075
   Rhea 14254, 14255; KEGG R00336; MetaNetX MNXR103109

168. Glutathione hydralase (periplasmic), EC 3.4.19.13
   Reduced glutathione + H2O => Cys Gly + L-Glutamate  (periplasm)
   Genes: ECBD_0294
   Rhea 28809, 28808; KEGG R00494; MetaNetX MNXR100136

169. GTP cyclohydrolase I, EC 3.5.4.16
   GTP + H2O => 2-Amino-4-hydroxy-6-(erythro-1,2,3-trihydroxypropyl)dihydropteridine triphosphate + Formate + H+  (cytosol)
   Genes: ECBD_1505
   Rhea 17476, 17473; KEGG R00424; MetaNetX MNXR100453

170. 6-carboxy-5,6,7,8-tetrahydropterin synthase, EC 4.1.2.50
   2-Amino-4-hydroxy-6-(erythro-1,2,3-trihydroxypropyl)dihydropteridine triphosphate + H2O => Acetaldehyde + 6-carboxy-5,6,7,8-tetrahydropterin + H+ + Inorganic triphosphate  (cytosol)
   Genes: ECBD_0964
   Rhea 27969, 27968; KEGG R09959; MetaNetX MNXR95095

171. 7-deaza-7-carboxyguanine synthase, EC 4.3.99.3
   6-carboxy-5,6,7,8-tetrahydropterin + H+ => 7-deaza-7-carboxyguanine + Ammonium  (cytosol)
   Rhea 27974, 27976; KEGG R10002; MetaNetX MNXR96522

172. 7-cyano-7-carbaguanine synthase, EC 6.3.4.20
   ATP + 7-deaza-7-carboxyguanine + Ammonium => ADP + H2O + H+ + Phosphate + 7-cyano-7-carbaguanine  (cytosol)
   Genes: ECBD_3211
   Rhea 27985, 27984; KEGG R09978; MetaNetX MNXR96492

173. 7-cyano-7-deazaguanine reductase, EC 1.7.1.13
   3 H+ + 2 Nicotinamide adenine dinucleotide phosphate - reduced + 7-cyano-7-carbaguanine => 2 Nicotinamide adenine dinucleotide phosphate + 7-aminomethyl-7-deazaguanine  (cytosol)
   Genes: ECBD_0935
   Rhea 13410, 13411; KEGG R07605; MetaNetX MNXR96521

174. Dihydroneopterin triphosphate pyrophosphatase, EC 3.6.1.67
   2-Amino-4-hydroxy-6-(erythro-1,2,3-trihydroxypropyl)dihydropteridine triphosphate + H2O => Dihydroneopterin monophosphate + H+ + Diphosphate  (cytosol)
   Genes: ECBD_3518 or ECBD_1773
   Rhea 25302, 25305; KEGG R04638; MetaNetX MNXR97680

175. Dihydroneopterin monophosphate dephosphorylase, EC 3.6.1.-
   Dihydroneopterin monophosphate + H2O => Dihydroneopterin + Phosphate  (cytosol)
   Rhea 25308, 25309; KEGG R04621; MetaNetX MNXR126238

176. Dihydroneopterin aldolase reversible, EC 4.1.2.25
   Dihydroneopterin <=> 6-hydroxymethyl dihydropterin + Glycolaldehyde  (cytosol)
   Genes: ECBD_0683
   Rhea 10541, 10540; KEGG R03504; MetaNetX MNXR125603

177. 6-hydroxymethyl-dihydropterin pyrophosphokinase, EC 2.7.6.3
   6-hydroxymethyl dihydropterin + ATP => 6-hydroxymethyl-dihydropterin pyrophosphate + AMP + H+  (cytosol)
   Genes: ECBD_3477
   Rhea 11413, 11412; KEGG R03503; MetaNetX MNXR100694

178. Dihydroneopterin epimerase
   Dihydroneopterin <=> Dihydromonapterin  (cytosol)
   Genes: ECBD_0683
   MetaNetX MNXR138236

179. Dihydromonapterin reductase
   Dihydromonapterin + H+ + Nicotinamide adenine dinucleotide phosphate - reduced => Nicotinamide adenine dinucleotide phosphate + Tetrahydromonapterin  (cytosol)
   Genes: ECBD_2040
   MetaNetX MNXR97405

180. Dihydroneopterin triphosphate 2'-epimerase, EC 5.1.99.
   2-Amino-4-hydroxy-6-(erythro-1,2,3-trihydroxypropyl)dihydropteridine triphosphate <=> Dihydromonapterin-triphosphate  (cytosol)
   Genes: ECBD_1356
   MetaNetX MNXR142300

181. GTP cyclohydrolase II (25drapp), EC 3.5.4.25
   GTP + 3 H2O => 2,5-Diamino-6-(ribosylamino)-4-(3H)-pyrimidinone 5'-phosphate + Formate + 2 H+ + Diphosphate  (cytosol)
   Genes: ECBD_2342
   Rhea 23707, 23705; KEGG R00425; MetaNetX MNXR100455

182. Diaminohydroxyphosphoribosylaminopryrimidine deaminase (25drapp), EC 3.5.4.26
   2,5-Diamino-6-(ribosylamino)-4-(3H)-pyrimidinone 5'-phosphate + H2O + H+ => 5-Amino-6-(5'-phosphoribosylamino)uracil + Ammonium  (cytosol)
   Genes: ECBD_3247
   Rhea 21871, 21869; KEGG R03459; MetaNetX MNXR97435

183. 5-amino-6-(5-phosphoribosylamino)uracil reductase, EC 1.1.1.193
   5-Amino-6-(5'-phosphoribosylamino)uracil + H+ + Nicotinamide adenine dinucleotide phosphate - reduced => 5-Amino-6-(5'-phosphoribitylamino)uracil + Nicotinamide adenine dinucleotide phosphate  (cytosol)
   Genes: ECBD_3247
   Rhea 17848, 17846; KEGG R03458; MetaNetX MNXR95898

184. Pyrimidine phosphatase, EC 3.1.3.104, 3.1.3.-
   5-Amino-6-(5'-phosphoribitylamino)uracil + H2O => 4-(1-D-Ribitylamino)-5-aminouracil + Phosphate  (cytosol)
   Rhea 25197, 25200; KEGG R07280; MetaNetX MNXR96145

185. GTP diphosphokinase, EC 2.7.6.5
   ATP + GTP => AMP + Guanosine 3'-diphosphate 5'-triphosphate + H+  (cytosol)
   Genes: ECBD_0945
   Rhea 22091, 22089; KEGG R00429; MetaNetX MNXR100457

186. Guanosine 3'-diphosphate 5'-triphosphate 3'-diphosphatase, EC 3.1.7.2
   Guanosine 3'-diphosphate 5'-triphosphate + H2O => GTP + Diphosphate  (cytosol)
   Genes: ECBD_0075
   Rhea 33058, 33057; MetaNetX MNXR100094

187. Guanosine-5'-triphosphate,3'-diphosphate diphosphatase, EC 3.6.1.40, 3.6.1.11
   Guanosine 3'-diphosphate 5'-triphosphate + H2O => H+ + Phosphate + Guanosine 3',5'-bis(diphosphate)  (cytosol)
   Genes: ECBD_4261
   Rhea 13074, 13073; KEGG R03409; MetaNetX MNXR100099

188. Hydroxyethylthiazole kinase, EC 2.7.1.50
   4-Methyl-5-(2-hydroxyethyl)-thiazole + ATP => 4-Methyl-5-(2-phosphoethyl)-thiazole + ADP + H+  (cytosol)
   Genes: ECBD_1553
   Rhea 24213, 24215; KEGG R04448; MetaNetX MNXR100611

189. Isochorismate synthase, EC 5.4.4.2
   Chorismate <=> Isochorismate  (cytosol)
   Genes: ECBD_1393
   Rhea 18986, 18985; KEGG R01717; MetaNetX MNXR100784

190. Isochorismatase, EC 3.3.2.1
   H2O + Isochorismate => 2,3-Dihydro-2,3-dihydroxybenzoate + Pyruvate  (cytosol)
   Genes: ECBD_3059
   Rhea 11112, 11115; KEGG R03037; MetaNetX MNXR100785

191. Isochorismate synthase, EC 5.4.4.2
   Chorismate => Isochorismate  (cytosol)
   Genes: ECBD_3061
   Rhea 18986, 18985; KEGG R01717; MetaNetX MNXR100784

192. Hydroxymethylpyrimidine kinase (ATP), EC 2.7.1.49
   4-Amino-5-hydroxymethyl-2-methylpyrimidine + ATP => 4-Amino-2-methyl-5-phosphomethylpyrimidine + ADP + H+  (cytosol)
   Genes: ECBD_1554 or ECBD_1263
   MetaNetX MNXR143164

193. 1-Deoxy-D-xylulose kinase, EC 2.7.1
   ATP + 1-deoxy-D-xylulose => ADP + 1-deoxy-D-xylulose 5-phosphate + H+  (cytosol)
   Genes: ECBD_0170
   Rhea 27991, 27990; MetaNetX MNXR97832

194. Erythrose 4-phosphate dehydrogenase, EC 1.2.1.72
   D-Erythrose 4-phosphate + H2O + Nicotinamide adenine dinucleotide <=> 4-Phospho-D-erythronate + 2 H+ + Nicotinamide adenine dinucleotide - reduced  (cytosol)
   Genes: ECBD_0811 or ECBD_1865
   Rhea 12058, 12057; KEGG R01825; MetaNetX MNXR97842

195. Erythronate 4-phosphate (4per) dehydrogenase, EC 1.1.1.290
   4-Phospho-D-erythronate + Nicotinamide adenine dinucleotide <=> H+ + Nicotinamide adenine dinucleotide - reduced + 2-Oxo-3-hydroxy-4-phosphobutanoate  (cytosol)
   Genes: ECBD_1339
   Rhea 18831, 18830; KEGG R04210; MetaNetX MNXR102495

196. Lipoate-ATP adenylate transferase, EC 6.3.1.20, 2.7.7.63
   ATP + Lipoate => Lipoyl-AMP + Diphosphate  (cytosol)
   Genes: ECBD_3634
   Rhea 12914, 12915; KEGG R07770; MetaNetX MNXR101081

197. Lipoyl-adenylate protein ligase
   Lipoyl-AMP => AMP + Lipoate (protein bound)  (cytosol)
   Genes: ECBD_3634
   MetaNetX MNXR101080

198. Lipoyl(octanoyl) transferase
   H+ + Octanoyl-ACP (n-C8:0ACP) => Acyl carrier protein + Octanoate (protein bound)  (cytosol)
   Genes: ECBD_3021
   MetaNetX MNXR101089

199. Malonyl-CoA methyltransferase
   S-Adenosyl-L-methionine + Malonyl CoA => S-Adenosyl-L-homocysteine + Malonyl-CoA methyl ester  (cytosol)
   Genes: ECBD_2846
   Rhea 34900, 34899; MetaNetX MNXR101337

200. 3-Oxo-glutaryl-[ACP] methyl ester synthase
   H+ + Malonyl-[acyl-carrier protein] + Malonyl-CoA methyl ester => CO2 + Coenzyme A + 3-Oxo-glutaryl-[acyl-carrier protein] methyl ester  (cytosol)
   Genes: ECBD_2510
   MetaNetX MNXR102161

201. 3-Oxo-glutaryl-[ACP] methyl ester reductase
   H+ + Nicotinamide adenine dinucleotide phosphate - reduced + 3-Oxo-glutaryl-[acyl-carrier protein] methyl ester => 3-Hydroxyglutaryl-[acyl-carrier protein] methyl ester + Nicotinamide adenine dinucleotide phosphate  (cytosol)
   Genes: ECBD_2508
   MetaNetX MNXR102160

202. 3-Oxo-glutaryl-[ACP] methyl ester dehydratase, EC 4.2.1.59
   3-Hydroxyglutaryl-[acyl-carrier protein] methyl ester => Enoylglutaryl-[acyl-carrier protein] methyl ester + H2O  (cytosol)
   Genes: ECBD_3439
   KEGG R10117; MetaNetX MNXR102159

203. Enoylglutaryl-[ACP] methyl ester reductase, EC 1.3.1.10
   Enoylglutaryl-[acyl-carrier protein] methyl ester + H+ + Nicotinamide adenine dinucleotide phosphate - reduced => Glutaryl-[acyl-carrier protein] methyl ester + Nicotinamide adenine dinucleotide phosphate  (cytosol)
   Genes: ECBD_2329
   KEGG R10118; MetaNetX MNXR97906

204. 3-Oxo-pimeloyl-[ACP] methyl ester synthase
   Glutaryl-[acyl-carrier protein] methyl ester + H+ + Malonyl-[acyl-carrier protein] => Acyl carrier protein + CO2 + 3-Oxo-pimeloyl-[acyl-carrier protein] methyl ester  (cytosol)
   Genes: ECBD_1336
   MetaNetX MNXR102208

205. 3-Oxo-pimeloyl-[ACP] methyl ester reductase
   H+ + Nicotinamide adenine dinucleotide phosphate - reduced + 3-Oxo-pimeloyl-[acyl-carrier protein] methyl ester => 3-Hydroxypimeloyl-[acyl-carrier protein] methyl ester + Nicotinamide adenine dinucleotide phosphate  (cytosol)
   Genes: ECBD_2508
   MetaNetX MNXR102207

206. 3-Oxo-pimeloyl-[ACP] methyl ester dehydratase, EC 4.2.1.59
   3-Hydroxypimeloyl-[acyl-carrier protein] methyl ester => Enoylpimeloyl-[acyl-carrier protein] methyl ester + H2O  (cytosol)
   Genes: ECBD_3439
   KEGG R10121; MetaNetX MNXR102206

207. Enoylpimeloyl-[ACP] methyl ester reductase, EC 1.3.1.10
   Enoylpimeloyl-[acyl-carrier protein] methyl ester + H+ + Nicotinamide adenine dinucleotide phosphate - reduced => Nicotinamide adenine dinucleotide phosphate + Pimeloyl-[acyl-carrier protein] methyl ester  (cytosol)
   Genes: ECBD_2329
   KEGG R10122; MetaNetX MNXR97945

208. Pimeloyl-[ACP] methyl ester esterase, EC 3.1.1.85
   H2O + Pimeloyl-[acyl-carrier protein] methyl ester => Methanol + Pimeloyl-[acyl-carrier protein]  (cytosol)
   Genes: ECBD_0333
   KEGG R09725; MetaNetX MNXR103041

209. NAD synthase (nh3), EC 6.3.5.1, 6.3.1.5
   ATP + Deamino-NAD+ + Ammonium => AMP + H+ + Nicotinamide adenine dinucleotide + Diphosphate  (cytosol)
   Genes: ECBD_1905
   Rhea 21188, 21190; KEGG R00189; MetaNetX MNXR101897

210. 3-methyl-2-oxobutanoate hydroxymethyltransferase, EC 2.1.2.11
   3-Methyl-2-oxobutanoate + H2O + 5,10-Methylenetetrahydrofolate => 2-Dehydropantoate + 5,6,7,8-Tetrahydrofolate  (cytosol)
   Genes: ECBD_3485
   Rhea 11824, 11827; KEGG R01226; MetaNetX MNXR101702

211. 2-dehydropantoate 2-reductase, EC 1.1.1.169
   2-Dehydropantoate + H+ + Nicotinamide adenine dinucleotide phosphate - reduced => Nicotinamide adenine dinucleotide phosphate + (R)-Pantoate  (cytosol)
   Genes: ECBD_3236 or ECBD_4265
   Rhea 16233, 16234; KEGG R02472; MetaNetX MNXR97779

212. NAD diphosphatase, EC 3.6.1.22, 3.6.1.9
   H2O + Nicotinamide adenine dinucleotide => AMP + 2 H+ + NMN  (cytosol)
   Genes: ECBD_4036 or ECBD_1271
   Rhea 11802, 11800; KEGG R00103; MetaNetX MNXR101861

213. Nicotinamide-nucleotide adenylyltransferase, EC 2.7.7.18, 2.7.7.1
   ATP + H+ + NMN => Nicotinamide adenine dinucleotide + Diphosphate  (cytosol)
   Genes: ECBD_3630 or ECBD_3012
   Rhea 21361, 21362; KEGG R00137; MetaNetX MNXR95841

214. Nicotinamide-nucleotide amidase, EC 3.5.1.42
   H2O + NMN => Ammonium + Nicotinate D-ribonucleotide  (cytosol)
   Rhea 12402, 12400; KEGG R02322; MetaNetX MNXR101969

215. NMN nucleosidase, EC 3.2.2.14
   H2O + NMN => H+ + Nicotinamide + Alpha-D-Ribose 5-phosphate  (cytosol)
   MetaNetX MNXR101971

216. Nicotinamidase, EC 3.5.1.19
   H2O + Nicotinamide => Nicotinate + Ammonium  (cytosol)
   Genes: ECBD_1876
   Rhea 14545, 14547; KEGG R01268; MetaNetX MNXR101977

217. NAD kinase, EC 2.7.1.23
   ATP + Nicotinamide adenine dinucleotide => ADP + H+ + Nicotinamide adenine dinucleotide phosphate  (cytosol)
   Genes: ECBD_1072
   Rhea 18631, 18632; KEGG R00104; MetaNetX MNXR101882

218. NAD nucleosidase, EC 3.5.1.-, 3.2.2.5, 3.2.2.6
   H2O + Nicotinamide adenine dinucleotide => ADPribose + H+ + Nicotinamide  (cytosol)
   Rhea 16304, 16302; KEGG R00102; MetaNetX MNXR101888

219. NADP phosphatase, EC 3.1.3.2, 3.1.3.-, 3.1.3.1
   H2O + Nicotinamide adenine dinucleotide phosphate => Nicotinamide adenine dinucleotide + Phosphate  (cytosol)
   Rhea 28050, 28052; KEGG R00118; MetaNetX MNXR101798

220. Octanoate non-lipoylated apo domain ligase
   ATP + H+ + Octanoate (n-C8:0) => AMP + Octanoate (protein bound) + Diphosphate  (cytosol)
   Genes: ECBD_3634
   MetaNetX MNXR102155

221. Thiamine kinase, EC 2.7.1.89
   ATP + Thiamin => ADP + H+ + Thiamin monophosphate  (cytosol)
   Genes: ECBD_2495
   MetaNetX MNXR138875

222. Tyrosine lyase, EC 4.1.99.19
   S-Adenosyl-L-methionine + Nicotinamide adenine dinucleotide phosphate - reduced + L-Tyrosine => P-Cresol + 5'-Deoxyadenosine + Dehydroglycine + H+ + L-Methionine + Nicotinamide adenine dinucleotide phosphate  (cytosol)
   Genes: ECBD_4042
   Rhea 26361, 26363; MetaNetX MNXR104993

223. Biotin sulfoxide reductase
   D-biotin d-sulfoxide + H+ + Nicotinamide adenine dinucleotide - reduced => Biotin + H2O + Nicotinamide adenine dinucleotide  (cytosol)
   Genes: ECBD_0186
   Rhea 30534, 30532; MetaNetX MNXR96325

224. Nmn hydrolysis, EC 3.1.3.5, 3.1.3.-
   H2O + NMN => Phosphate + N Ribosylnicotinamide  (extracellular space)
   Genes: ECBD_0964
   Rhea 30816, 30818; KEGG R02323; MetaNetX MNXR101970

225. Ribosylnicotinamide kinase, EC 2.7.1.22
   ATP + N Ribosylnicotinamide => ADP + H+ + NMN  (cytosol)
   Genes: ECBD_3630
   Rhea 14018, 14017; KEGG R02324; MetaNetX MNXR104069

226. Biotin sulfoxide reductase, EC 1.-.-.-
   D-biotin d-sulfoxide + H+ + Nicotinamide adenine dinucleotide phosphate - reduced => Biotin + H2O + Nicotinamide adenine dinucleotide phosphate  (cytosol)
   Genes: ECBD_0186
   Rhea 30538, 30537; KEGG R10127; MetaNetX MNXR96326